Pathway: glycogen degradation
Organism: Yersinia pestis bv. Antiqua (strain Angola)

Class: Glycan degradation

Member: Glycogen debranching enzyme, gene glgX (YpAngola_A4119), UniProt A9R5L9, EC 3.2.1.196
  Hydrolysis of (1->6)-alpha-D-glucosidic linkages to branches with degrees of polymerization of three or four glucose residues in limit dextrin.
  Evidence for the pathway: by sequence model
